ARSF: pathway-derived functional interactions
Reactome functional interaction network. Organism: Homo sapiens.

- ARSF is functionally linked, without direction, to [catalysis, inhibition] SUMF1.
- ARSF is inhibited by (-) [inhibition] SUMF2.